APOA1 (Homo sapiens): relations recorded in Comparative Toxicogenomics Database
Gene-to-gene relations here were derived automatically, often by joining two papers through a shared chemical. They need not mean that one gene acts on the other.

APOA1 catalyses a step that follows the step catalysed by ABCA1 [PMID 19797938, 20372816, 23041272, 25204422]; ABCG1 [PMID 19797938, 20372816, 23041272, 25204422]; AGER [PMID 12531903, 20056921, 20372816]; AHR [PMID 12531903, 20056921, 22234961]; CETP [PMID 12531903, 20056921]; CYP1A1 [PMID 12531903, 20056921, 22234961]; CYP27A1 [PMID 12117727, 12531903, 19797938, 20056921, 23041272, 25204422]; CYP7A1 [PMID 12531903, 20056921, 30709899]; DHCR24 [PMID 12531903, 20056921, 23042211]; DHCR7 [PMID 12531903, 15896653, 16446309, 20056921]; ESR1 [PMID 20079722]; FDFT1 [PMID 12531903, 17483544, 20056921]; HMGCR [PMID 12531903, 20056921, 23063590]; IGF1 [PMID 18755261]; IL1B [PMID 20621171]; IL6 [PMID 20621171]; IRS1 [PMID 10591678, 12531903, 20056921]; LDLR [PMID 12477733, 12531903, 20056921]; MVK [PMID 12477733, 12531903, 20056921, 24073415]; NPC1 [PMID 16174794, 19797938, 23041272, 25204422]; NR1H3 [PMID 20079722]; NR1H4 [PMID 20079722]; NR1I2 [PMID 20079722]; NR1I3 [PMID 20079722]; PON1 [PMID 12531903, 12615663, 20056921].
APOA1 catalyses a step that follows the step catalysed by PPARG [PMID 12044893, 12531903, 16946405, 20056921, 20079722, 20372816]; SREBF2 [PMID 12531903, 16946405, 20056921, 33677747]; TNF [PMID 20621171]; UBE2I [PMID 12531903, 20056921, 33677747]; VDR [PMID 12531903, 20056921, 20079722, 25498546].
APOA1 catalyses a step that precedes the step catalysed by ABCA1 [PMID 12531903, 15983222, 20056921, 20655299, 22022523]; ABCG5 [PMID 12531903, 15696852, 20056921]; ABCG8 [PMID 12531903, 15696852, 20056921]; CAV3 [PMID 12531903, 19221014, 20056921]; CES1 [PMID 8049197, 11015575, 12773168, 15983222, 19797938, 23041272 and 1 more]; CYP11A1 [PMID 10888668, 11226075, 15983222, 16054388, 16199348, 19797938 and 3 more]; CYP27A1 [PMID 8078928, 8443234, 8496670, 9215552, 9660774, 11408283 and 11 more]; CYP3A4 [PMID 15983222, 19797938, 23041272, 25204422]; CYP46A1 [PMID 14640697, 15983222, 19286353, 19797938, 23041272, 25204422]; CYP7A1 [PMID 1175606, 7925343, 11013305, 12700418, 15696852, 15983222 and 3 more]; FGF19 [PMID 12531903, 20056921, 30996006]; FGFR4 [PMID 15750181, 15983222, 19797938, 23041272, 25204422]; LCAT [PMID 4847537, 15983222, 19797938, 23041272, 25204422]; LDLR [PMID 12531903, 16477808, 20056921]; MIR125A [PMID 12531903, 20056921, 33952798]; MSR1 [PMID 12531903, 20056921, 20372816]; PON1 [PMID 12531903, 16229851, 16331452, 20056921]; SCARB1 [PMID 17533223, 21291703]; TMEM97 [PMID 15983222, 18070364, 19797938, 23041272, 25204422].
APOA1 changes the state of APOE; BID [PMID 20972769]; CASP3 [PMID 15983222, 19797938, 23041272, 25204422, 28275691, 35385781]; CETP; CLEC4E [PMID 15983222, 19797938, 23041272, 25204422, 26296894]; NR1I3 [PMID 15983222, 16051528, 19797938, 23041272, 25204422]; PPARA [PMID 11779144, 15983222, 19797938, 23041272, 25204422]; PTK2 [PMID 15983222, 19797938, 23041272, 25204422, 35385781]; RXRA [PMID 11779144, 15983222, 19797938, 23041272, 25204422]; SREBF1 [PMID 15983222, 19797938, 23041272, 25204422, 27324795]; SREBF2 [PMID 15983222, 19797938, 23041272, 25204422, 27324795]; VDR [PMID 15983222, 16051528, 19797938, 23041272, 25204422].
APOA1 controls expression of APOE; CETP; MYD88 [PMID 20972769].
APOA1 has its expression controlled by BMP4 [PMID 34480604]; EGF [PMID 34480604]; FGF1 [PMID 34480604]; FGF2 [PMID 34480604]; FGF9 [PMID 34480604]; HGF [PMID 34480604]; IKBKB [PMID 31842455]; INHBA [PMID 34480604]; MAP3K1 [PMID 31842455]; MAPK1 [PMID 19013290]; MAPK3 [PMID 19013290]; NFKBIB [PMID 31842455]; NOG [PMID 27188386]; PPARA [PMID 7983038, 9748239]; TNF; WNT3A [PMID 34480604].
APOA1 has its state changed by ABCA1 [PMID 14559902, 15280376, 15994327, 16030523, 16968945, 17095732 and 3 more]; ABCB1 [PMID 15112361, 23896426, 24963805, 25728017]; ABCG2 [PMID 23896426, 37660740]; ACHE [PMID 23688862]; ALAD [PMID 16341691, 19515364, 20510440, 23896426, 30025905, 30081045]; ALDH2 [PMID 18778096, 23896426, 25263579, 28212632]; ANGPTL4 [PMID 28842503]; APOA4 [PMID 16030523]; APOC3 [PMID 16030523]; APOE [PMID 16030523, 17289397]; APP [PMID 17964426, 18778096]; ATOX1 [PMID 23896426, 32278528]; ATP7A [PMID 11350187, 14985339, 15467011, 15923132, 21336677, 23345593 and 5 more]; ATP7B [PMID 16549536, 23896426, 24368744, 24522273, 32278528]; BACH1 [PMID 23896426, 36096218]; BGN [PMID 18778096, 35234341]; CA1 [PMID 23720494, 23896426]; CETP [PMID 16030523, 17931083, 25914138]; CLDN3 [PMID 23053666, 23896426]; CLDN4 [PMID 23053666, 23896426]; CP [PMID 12572680, 18778096]; EGF [PMID 1502195, 23896426]; ESR1 [PMID 20079722, 23896426, 24963805, 31689473]; GCLC [PMID 23896426]; GCLM [PMID 23896426, 25728017].
APOA1 has its state changed by GSTT1 [PMID 23896426, 25728017]; HECTD4 [PMID 23896426, 28212632]; HSPA1B [PMID 16513158, 23896426]; IFNA1 [PMID 16005709, 23896426]; IFNA13 [PMID 16005709, 23896426]; IFNG [PMID 19306086, 23896426]; IGF1 [PMID 18755261]; IL1A [PMID 1502195, 9278552, 23896426]; IL1B [PMID 1502195, 20621171, 23896426]; IL6 [PMID 16513158, 20471814, 20621171, 21333594, 23896426]; LEP [PMID 10965932, 23896426]; LEPR [PMID 14625131]; LIPC [PMID 12403660, 16030523]; LPL [PMID 1279089, 3942763, 5057882, 8728311, 8732771, 9151776 and 3 more]; MCOLN1 [PMID 20864526, 23896426]; MIR182 [PMID 22045813, 23896426]; MIR183 [PMID 22045813, 23896426]; MIR96 [PMID 22045813, 23896426]; MMP9 [PMID 26637202]; MPO [PMID 7772042, 24060682, 33861588, 34085520, 35575633]; MT1A [PMID 22995156, 23896426]; MT2A [PMID 20303360, 21328412, 22005883, 23896426]; MTHFR [PMID 23896426, 24583748]; MYL2 [PMID 23896426, 28212632]; NBDY [PMID 23720494, 23896426].
APOA1 has its state changed by NGB [PMID 19154338, 23896426, 33861588]; NR1H3 [PMID 20079722]; NR1H4 [PMID 20079722]; NR1I2 [PMID 20079722]; NR1I3 [PMID 20079722]; OTUB1 [PMID 18778096, 35234341]; PLTP [PMID 12754275, 14559902]; PON1 [PMID 9699900, 16030523, 16238680, 23628180]; PON2 [PMID 9699900, 16030523]; PPARG [PMID 20079722]; PPCDC [PMID 23720494, 23896426]; PSEN1 [PMID 21239495, 23896426]; SCO1 [PMID 21563821, 23896426]; SCO2 [PMID 21563821, 23345593, 23896426]; SELENBP1 [PMID 23720494, 23896426]; SLC11A2 [PMID 12388109, 19306086, 22562489, 23896426, 25483413, 28904291]; SLC22A1 [PMID 24947867, 24963805]; SLC30A1 [PMID 18615482, 23896426]; SLC30A2 [PMID 17065149, 17126599, 17349999, 19494234, 19496757, 23896426]; SLC30A3 [PMID 17349999, 23896426]; SLC30A5 [PMID 17234632, 23896426]; SLC30A8 [PMID 16984975, 23896426]; SLC31A1 [PMID 23896426, 25594011, 32278528]; SLC31A2 [PMID 23896426, 24522273]; SLC39A1 [PMID 11301334, 12888280, 14525987, 15322118, 17126599, 23896426 and 1 more].
APOA1 has its state changed by SLC39A14 [PMID 23896426, 28904291]; SLC39A4 [PMID 12801924, 14709598, 15322118, 17126599, 17202136, 23896426]; SLC39A6 [PMID 12839489, 17126599, 18272141, 23896426]; SLC39A8 [PMID 18390834, 22345571, 23896426, 26102734, 34822840]; SLC47A1 [PMID 23896426, 27871888]; SLC47A2 [PMID 23896426, 27871888]; SLC4A7 [PMID 17687451, 23896426]; SLC7A11 [PMID 18778096, 35234341]; SLC8A1 [PMID 10329968, 23896426]; SLCO1A2 [PMID 24947867, 24963805]; SLCO1B1 [PMID 24947867, 24963805]; SLCO1B3 [PMID 24947867, 24963805]; SLCO2A1 [PMID 24947867, 24963805]; SLCO2B1 [PMID 24947867, 24963805]; SLCO5A1 [PMID 24947867, 24963805]; SMIM1 [PMID 23720494, 23896426]; STIM1 [PMID 23896426, 24953315]; TNF [PMID 7532385, 16513158, 17823444, 19306086, 20621171, 22345571 and 1 more]; TRPC1 [PMID 23896426, 24953315]; TRPM7 [PMID 23896426, 30770447, 32080757]; TRPV5 [PMID 23896426, 23968883]; TRPV6 [PMID 21146870, 23896426, 23968883]; VDR [PMID 19515364, 20079722, 20692022, 23433214, 23896426].
APOA1 is affected by (+)-taxifolin [PMID 11108730]; (-)-ephedrine [PMID 16324916]; (R,R,R)-alpha-tocopherol [PMID 16423621]; 1-Oleoyl-2-acetyl-sn-glycerol [PMID 16118212]; 2,4,6-tribromophenol [PMID 31675489]; 2,4-dibromophenyl 2,4,6-tribromophenyl ether [PMID 31675489]; 2,6-di-tert-butyl-4-methylphenol [PMID 12576517]; 3'-amino-3'-deoxy-N(6),N(6)-dimethyladenosine [PMID 7595070, 8412754, 8413767, 9059516]; 4-hydroxynon-2-enal; CGP 52608 [PMID 28238834]; CHIR 99021 [PMID 31711903, 34480604]; Chitosamine [PMID 15164326, 17682119]; Clonidine [PMID 2193493]; Copper; GW 4064 [PMID 19445040]; GW 501516 [PMID 19201410]; GW 7647 [PMID 19445040, 31676336]; Glucosamine [PMID 15164326, 17682119]; L-ascorbic acid [PMID 16423621, 34480604]; L-ascorbic acid 2-phosphate [PMID 34480604]; N-[2-(4-bromocinnamylamino)ethyl]isoquinoline-5-sulfonamide [PMID 22056562]; N-tosyl-L-phenylalanyl chloromethyl ketone [PMID 22056562, 31842455]; Nandrolone decanoate [PMID 16153628]; Niacin [PMID 11701466, 12633795, 12767421, 15539964, 17319473, 18420099 and 3 more]; Nicotinic acid [PMID 11701466, 12633795, 12767421, 15539964, 17319473, 18420099 and 3 more].
APOA1 is affected by O-methyleugenol [PMID 32234424]; PCB138 [PMID 21703328]; Polyoxyethylene dioleate [PMID 19013290]; Resveratrol [PMID 19717637, 23041272]; SB 203580 [PMID 19883121]; U-73122 [PMID 19013290]; U0126 [PMID 19013290, 19883121, 31842455]; Vitamin E [PMID 18458655]; XAV939 [PMID 34480604]; Zinc deficiency [PMID 12107072, 12679171]; acetylsalicylic acid [PMID 9399670, 18519978]; acrolein [PMID 16037261, 16126721]; aflatoxin B1 [PMID 20106945]; all-trans-retinoic acid [PMID 31711903]; anthra[1,9-cd]pyrazol-6(2H)-one [PMID 19013290]; arachidonic acid [PMID 7983038, 16118212]; aristolochic acid A [PMID 33212167]; arotinoid acid [PMID 34480604]; atazanavir sulfate [PMID 33819548]; atenolol [PMID 2193493]; benzo[a]pyrene [PMID 22727790, 27901495, 32234424, 33278487]; bezafibrate [PMID 1323073, 7893284, 7983038, 8017468, 9678787, 9869165 and 3 more]; bisphenol A [PMID 16835292, 17912697, 25181051, 27502578, 28079927, 29161229 and 5 more]; cadmium atom [PMID 36602393]; cadmium dichloride [PMID 22081424, 26220685].
APOA1 is affected by caffeine [PMID 16324916]; chenodeoxycholic acid [PMID 19445040, 33819548]; chromium atom [PMID 18602814]; ciprofibrate [PMID 7983038]; clofibrate [PMID 19717637]; copper(II) sulfate [PMID 19549813]; cortisol [PMID 34480604]; cyclosporin A [PMID 20106945, 21163907, 25562108, 27989131, 32253466, 33819548]; cyproterone acetate [PMID 16323982]; decabromodiphenyl ether [PMID 31675489]; deoxycholic acid [PMID 33819548]; dichlorine; diethyl phthalate [PMID 26423653]; dimethyl sulfoxide [PMID 16423621]; dorsomorphin [PMID 27188386]; doxorubicin [PMID 29803840]; ezetimibe [PMID 18420099, 20152243]; fenofibrate [PMID 7983038, 16530456, 19201410, 19445040]; fingolimod hydrochloride [PMID 20056921]; fonofos [PMID 22847954]; fulvestrant [PMID 24963805]; gemfibrozil [PMID 9869165, 11701466, 19201410]; glyburide [PMID 19717637]; glycerol [PMID 19013290]; glycochenodeoxycholic acid [PMID 33819548].
APOA1 is affected by glycocholic acid [PMID 33819548]; glycodeoxycholic acid [PMID 33819548]; homocysteine [PMID 18540024]; hydrogen peroxide [PMID 33861588]; hypochlorous acid [PMID 33861588]; isoquercitrin [PMID 24963805]; isosilybin A [PMID 26729088]; lead(0); linalool [PMID 24752549]; linoleic acid [PMID 9748239, 16118212]; lipid; lovastatin [PMID 12633795, 17319473]; mastoparan [PMID 16118212]; mercury dibromide [PMID 26272509, 27188386]; methapyrilene [PMID 30157460]; methylmercury chloride [PMID 23179753]; nefazodone [PMID 33819548]; nevirapine [PMID 19667106]; nickel atom; nifedipine [PMID 1928808]; obeticholic acid [PMID 27939613]; olanzapine [PMID 25821032]; oleic acid [PMID 16118212]; palmitoleic acid [PMID 16118212]; paracetamol [PMID 29067470, 30723492, 33819548].
APOA1 is affected by paraquat [PMID 9169468]; parathion [PMID 22847954]; pentetic acid [PMID 12576517]; perfluorooctane-1-sulfonic acid [PMID 21705711, 32253466]; perfluorooctanoic acid [PMID 17681415, 18709148, 18804290, 19162173, 22609092, 26879310 and 4 more]; pesticide [PMID 32949615]; phenylmercury acetate [PMID 26272509, 27188386]; phosphatidylinositol [PMID 19013290]; pirinixic acid [PMID 7983038, 9869165, 12595494, 16297877, 19162173, 19445040 and 2 more]; progesterone [PMID 16174794]; propanal [PMID 26079696]; prostaglandin J2 [PMID 12595494]; quercetin [PMID 24963805, 25875015]; rosuvastatin calcium [PMID 12767421, 15539964]; salicylates [PMID 18519978]; silicon dioxide [PMID 34973136]; simvastatin [PMID 8461338, 12048122, 12633795, 18270459, 18420099, 18540024 and 2 more]; sodium arsenite [PMID 17450228, 26674514, 28589171, 29301061, 37668303, 37682722]; sodium chloride [PMID 33861588]; sulindac sulfide [PMID 19013290]; sunitinib [PMID 31533062]; tartrazine [PMID 33819548]; taurocholic acid [PMID 19445040]; terbufos [PMID 22847954]; ursodeoxycholic acid [PMID 15115973].
APOA1 is affected by valproic acid [PMID 23179753, 25979313, 27188386, 29154799, 29501571].
APOA1 is in a complex with MPO; PON1; RELA; RORA.